Text mining of the figure suggests these Homo sapiens genes: GHRH, GHRHR, PROP1, GHR, IGF1, SIRT1, TSC2, TSC1, RHEB, SGK1

Caption: A) Multiple manipulations to the growth hormone signaling pathway result in enhanced longevity. Tissues and pathway components are bolded and referenced manipulations are in blue font. Growth hormone releasing hormone (GHRH) is released by specialized neurons in the hypothalamus, and the release of this hormone is abrogated in Ghrh knockout animals25. Cells in the anterior pituitary express growth hormone releasing hormone receptor (GHRH-R), which is encoded by the Ghrhr gene that is mutated in Ghrhrlit/lit animals23. The development of the anterior pituitary is controlled by the transcription factors encoded by the genes Prop1 and Pit1, which are mutated in two long-lived dwarf strains21,22. The growth hormone receptor (GHR) is expressed widely throughout the body, including in the liver, which produces IGF-1107. Ghr disruption causes dwarfism and enhanced lifespan24. Liver-specific knockout of the gene encoding IGF-1 results in enhanced female, but not male, longevity32. B) Manipulations to the IGF-1/AKT/TOR signaling axis enhance longevity and target hallmarks of aging. Pathway components are bolded and referenced manipulations are in blue font underneath. Binding of the ligand to either the insulin-like Growth Factor 1 Receptor (IGF-1 Receptor) or insulin receptor (IR) results in phosphorylation of members of the insulin receptor substrate family. Global haploinsufficiency of Igf1r results in enhanced longevity in females, but not males30, while a fat specific deletion of the insulin receptor (FIRKO) mouse model has enhanced longevity in both male and female animals26. Likewise, knockout of Irs1 which encodes a member of the IRS adapter protein family, enhanced lifespan in both male and female animals27,100. Canonically, Insulin-like growth factor 1 (IGF-1) and insulin converge at the PI3K/AKT (pictured) and Ras/MAP kinase (not pictured) pathways108. AKT refers to the three mammalian isoforms of the protein kinase AKT, which signal to downstream targets of the insulin/IGF1 signaling pathway109. Mechanistic target of rapamycin (mTOR, encoded by the gene Mtor) is a serine/threonine protein kinase, which forms two distinct protein complexes110. As part of mechanistic target of rapamycin complex 2 (mTORC2) it phosphorylates AKT110. Akt1 haploinsufficiency extends mean lifespan in male and female mice28. The FOXO family of transcription factors are key regulators of cellular quality control, and are inhibited upon phosphorylation by AKT109. FOXOs regulate cellular proteostasis, autophagy, mitophagy, and preservation of the stem cell niche in a variety of tissues111,112. Disruption of these processes are considered hallmarks of aging113 AKT additionally phosphorylates TSC2, preventing the GTPase-activating protein activity of the TSC1–TSC2 complex on the GTPase Rheb114. This results in the activation of mechanistic target of rapamycin complex 1 (mTORC1)114. Through downstream effectors, mTORC1 regulates lipid synthesis, glycolysis and negatively regulates autophagy115. Additionally, mTORC1 phosphorylates S6K1, resulting in the initiation of protein synthesis115. An mTor hypomorphic mutation enhanced lifespan in male and female mice, whereas knockout of S6k1 (encoding Ribosomal protein S6 kinase, S6K1) robustly increased median lifespan in female but not male animals29,31
Paper: Sex differences in response to longevity interventions. Kaitlyn H. Hajdarovic, et al. Ageing Res Rev. 2026 Jun;118(NA). PMC13080664, F1
Pathway figure: Signaling pathways impacting lifespan in rodent models
